L-methionine biosynthesis via salvage pathway in Aliivibrio fischeri (Vibrio fischeri)

Class: Amino-acid biosynthesis

Sub-pathway: S-methyl-5-thio-alpha-D-ribose 1-phosphate from S-methyl-5'-thioadenosine (hydrolase route)
Step 1 of 2: 5'-methylthioadenosine/S-adenosylhomocysteine nucleosidase, gene mtnN, UniProt A1IGA8, EC 3.2.2.9
  S-adenosyl-L-homocysteine + H2O = S-(5-deoxy-D-ribos-5-yl)-L-homocysteine + adenine [RHEA:17805]
  S-methyl-5'-thioadenosine + H2O = 5-(methylsulfanyl)-D-ribose + adenine [RHEA:13617]
  5'-deoxyadenosine + H2O => 5-deoxy-D-ribose + adenine [RHEA:29859]
  Evidence for the pathway: by sequence model
